Relations of Homo sapiens RPS6KA3 in HumanCyc, through Pathway Commons
Pathway Commons derived these pairs by rule from the database's reactions. Any PMIDs belong to those reactions, and may not test the pair.

RPS6KA3 catalyses a step that follows the step catalysed by OGA [PMID 11788610].